Curated chemical-gene interactions, Comparative Toxicogenomics Database
Organism: Ursus maritimus

The compound results in increased activity of protein:
- NR1I2 (PMID 25680588)

Interactions in context:
- the compound inhibits the reaction [Rosiglitazone results in increased activity of PPARG protein] (PMID 27602593)
- [Polychlorinated Biphenyls analog co-treated with the compound analog] inhibits the reaction [Rosiglitazone results in increased activity of PPARG protein] (PMID 27602593)

Compound: Dichlorodiphenyl Dichloroethylene (MeSH D003633)
